Thiobenzamide: biotransformation pathway (enviPath, EAWAG-BBD)

Amide groups are common in biological molecules (e.g. peptide bonds), but thioamides are rare. Thioamide groups are found naturally in the copper-chelating compound methanobactin described in Methylosinus trichosporium OB3b ([http://www.ncbi.nlm.nih.gov/pubmed/15361623|Kim et al., 2004]). The antibiotic sulfinemycin, produced by Streptomyces albus NRRL 3384, has a primary thioamide S-oxide moiety ([http://www.ncbi.nlm.nih.gov/pubmed/7730167|Lee et al., 1995]). Thioamide compounds such as 2-ethyl-4-pyridinecarbothioamide (ethionamide) are important second-line drugs in the treatment of multi-drug resistant Mycobacterium tuberculosis and M. leprae ([http://www.ncbi.nlm.nih.gov/pubmed/12164478|Schroeder et al., 2002]; [http://www.ncbi.nlm.nih.gov/pubmed/3910748|Shepard et al., 1985]). Toxicity of thioamides in mammals and Mycobacterium spp. is dependent on metabolic activation of the compounds via sequential oxygenations of the thioamide sulfur atom by flavoprotein monooygenases or cytochromes P450 ([http://www.ncbi.nlm.nih.gov/pubmed/10944230|Debarber et al., 2000]; [http://www.ncbi.nlm.nih.gov/pubmed/10900221|Wang et al., 2000]; [http://www.ncbi.nlm.nih.gov/pubmed/28917|Porter and Neal, 1978]). Thioamide S-oxides are not toxic without further oxygenation and investigators have proposed that thioamide S,S-dioxides (which have not been isolated) or further oxidized species exert the observed toxic effects ([http://www.ncbi.nlm.nih.gov/pubmed/11823459|Vannelli et al., 2002]; [http://www.ncbi.nlm.nih.gov/pubmed/6135576|Hanzlik and Cashman, 1983]; [http://www.ncbi.nlm.nih.gov/pubmed/28917|Porter and Neal, 1978]). This activity results in elimination of the thioamide sulfur and formation of nitrile and/or amide derivatives ([http://www.ncbi.nlm.nih.gov/pubmed/11823459|Vannelli et al., 2002]; [http://www.ncbi.nlm.nih.gov/pubmed/10944230|Debarber et al., 2000]; [http://www.ncbi.nlm.nih.gov/pubmed/28917|Porter and Neal, 1978]). EtaA, a thioamide-oxidizing flavin monooxygenase in Mycobacterium tuberculosis, converted thiobenzamide to thiobenzamide S-oxide and benzamide ([http://www.ncbi.nlm.nih.gov/pubmed/11823459|Vannelli et al., 2002]). Ralstonia pickettii TA, which can grow using thioacetamide as a sole source of nitrogen and carbon ([http://www.ncbi.nlm.nih.gov/pubmed/16997975|Dodge et al., 2006]), converted thiobenzamide sequentially to thiobenzamide S-oxide, benzonitrile, and benzamide. Whole M. tuberculosis cells metabolized ethionamide similarly through the corresponding S-oxide, nitrile, and amide derivatives ([http://www.ncbi.nlm.nih.gov/pubmed/10944230|Debarber et al., 2000]). Sulfur eliminated from thiobenzamide by R. pickettii TA was detected in the medium as sulfur dioxide/sulfite. Release of sulfur at this oxidation state from thiobezamide S,S-dioxide, the proposed intermediate after thiobenzamide S-oxide, requires an additional two-electron oxidation. The mechanisms of this additional sulfur oxidation and benzonitrile formation are unknown.